RRN6 (SGD:S000000110)
Organism: Saccharomyces cerevisiae S288C
Type: Gene Ontology causal activity model

Annotated activities:
- RRN6 has RNA polymerase I general transcription initiation factor binding; input RRN3 [physical interaction: PMID 11032814]
- RRN6 has RNA polymerase I general transcription initiation factor binding [direct assay: PMID 11032814]
- RRN6 has RNA polymerase I transcription regulatory region sequence-specific DNA binding [direct assay: PMID 20421203]
- RRN6 acts in nucleolar large rRNA transcription by RNA polymerase I [direct assay: PMID 7958901]
Other statements:
- RRN6 (part of RNA polymerase I core factor complex) [direct assay: PMID 8702872]